MDA5 signaling pathway activation by fungal infection
Cytosolic receptors and signaling in antifungal immunity. Sandra Khau, et al. EMBO J. 2025 Dec;44(24). PMC12705816, F2

Fungal RNA is detected by the cytosolic receptor MDA5, which activates the mitochondrial antiviral-signaling protein (MAVS) and promotes type-I and III interferon responses. Sensing of fungal hyphae by Dectin-1 and Toll-like receptors (TLRs) further elevates MDA5 expression, enhancing pathogen recognition. Besides, it is possible that mycoviruses infecting fungi might also activate MDA5 through sensing of their dsRNA. In C. albicans infection, the deleterious effects of type-I interferon are evidenced by reduced susceptibility in Ifih1–/– and Ifnar1–/– mice. In contrast, during A. fumigatus infection, the protective effects of type-I interferon are demonstrated by increased susceptibility in Ifih1–/– and Ifnar1–/– mice

Automatic matches of the figure's words to Homo sapiens gene names (unchecked): IFIH1, TRIM25, ISG15, TBK1, IRF3, MAVS
